# S-alkyl-L-cysteine alkylthiol-lyase (deaminating)
KEGG reaction R02953

## Equation
S-Alkyl-L-cysteine + H2O <=> Alkyl thiol + Ammonia + Pyruvate

## Compounds
* H2O (C00001, H2O)
* Ammonia (C00014, NH3)
* Pyruvate (C00022, C3H4O3)
* Alkyl thiol (C00812, HSR)
* S-Alkyl-L-cysteine (C02749, C3H6NO2SR)

## Substrate-product pairs
* Pyruvate / S-Alkyl-L-cysteine (RC00488)
* Alkyl thiol / S-Alkyl-L-cysteine (RC00815)

## Enzymes
* cysteine-S-conjugate beta-lyase (EC 4.4.1.13)

## Cross-references
* RHEA: 22427
